Curated chemical-gene interactions, Comparative Toxicogenomics Database
Organism: Canis lupus familiaris

Effects on cell and tissue processes:
- the compound results in increased apoptotic process, in Cerebral Cortex, Muscle, Smooth, Vascular, Cells, Cultured (PMID 14660005)
- Atropine promotes the reaction [the compound results in increased regulation of blood pressure], in Cardiovascular System (PMID 2913288)
- Atropine promotes the reaction [Yohimbine promotes the reaction [the compound results in increased regulation of blood pressure]], in Cardiovascular System (PMID 2913288)
- Caffeine inhibits the reaction [the compound results in increased regulation of blood pressure], in Cardiovascular System (PMID 15458688)
- the compound inhibits the reaction [Nicotine results in increased regulation of blood pressure], in Cardiovascular System (PMID 11558845)
- the compound promotes the reaction [Caffeine results in increased regulation of blood pressure], in Cardiovascular System (PMID 15458688)
- the compound promotes the reaction [Ethanol results in increased regulation of blood pressure], in Cardiovascular System (PMID 12186111)
- the compound results in increased regulation of blood pressure, in Cardiovascular System (PMID 10758979, 11558845, 12186111)
- Ethanol inhibits the reaction [the compound results in increased regulation of blood pressure], in Cardiovascular System (PMID 12186111)
- Nicotine promotes the reaction [the compound results in increased regulation of blood pressure], in Cardiovascular System (PMID 11558845)
- Phenobarbital inhibits the reaction [the compound results in increased regulation of blood pressure], in Cardiovascular System (PMID 2306813)
- Yohimbine promotes the reaction [Atropine promotes the reaction [the compound results in increased regulation of blood pressure]], in Cardiovascular System (PMID 2913288)
- Yohimbine promotes the reaction [the compound results in increased regulation of blood pressure], in Cardiovascular System (PMID 2913288)
- Caffeine inhibits the reaction [the compound results in increased regulation of heart rate], in Cardiovascular System (PMID 15458688)
- [the compound co-treated with Yohimbine co-treated with Atropine] results in increased regulation of heart rate, in Cardiovascular System (PMID 2913288)
- the compound inhibits the reaction [Nicotine results in increased regulation of heart rate], in Cardiovascular System (PMID 11558845)
- the compound promotes the reaction [Caffeine results in increased regulation of heart rate], in Cardiovascular System (PMID 15458688)
- the compound promotes the reaction [Ethanol results in increased regulation of heart rate], in Cardiovascular System (PMID 12186111)
- the compound results in increased regulation of heart rate, in Cardiovascular System (PMID 11558845, 12186111, 15458688)
- Dexmedetomidine inhibits the reaction [the compound results in increased regulation of heart rate], in Cardiovascular System (PMID 7802267)
- Ethanol inhibits the reaction [the compound results in increased regulation of heart rate], in Cardiovascular System (PMID 12186111)
- Nicotine promotes the reaction [the compound results in increased regulation of heart rate], in Cardiovascular System (PMID 11558845)
- Phenobarbital inhibits the reaction [the compound results in increased regulation of heart rate], in Cardiovascular System (PMID 2306813)
- the compound inhibits the reaction [Tyramine results in increased vasoconstriction], in Ear, Arteries (PMID 1798978)
- the compound inhibits the reaction [Tyramine results in increased vasoconstriction], in Arteries (PMID 4170148)
- the compound promotes the reaction [Acetaldehyde results in increased vasoconstriction], in Ear, Arteries (PMID 1798978)
- the compound promotes the reaction [Norepinephrine results in increased vasoconstriction], in Ear, Arteries (PMID 1798978)
- the compound promotes the reaction [Norepinephrine results in increased vasoconstriction], in Arteries (PMID 4170148)
- the compound results in increased vasoconstriction, in Coronary Vessels (PMID 1643952, 2035378, 8443913)
- the compound results in increased vasoconstriction, in Cardiovascular System (PMID 8417069)
- Hexamethonium inhibits the reaction [the compound results in increased vasoconstriction], in Cardiovascular System (PMID 8417069)
- the compound inhibits the reaction [Norepinephrine results in increased vasodilation], in Hindlimb (PMID 4170148)
- the compound results in increased vasodilation, in Coronary Vessels (PMID 2383802)

Compound: Cocaine (MeSH D003042)
